Regulated entity: TEAD1
Type: protein
Organism: Homo sapiens
Identifier: P28347
Protein name: Transcriptional enhancer factor TEF-1

Curated causal relations that act on it:
- WWTR1 (WW domain-containing transcription regulator protein 1) up-regulates TEAD1 by binding.
  Evidence (PMID 23431053; Homo sapiens; YAP/TAZ mainly bind to the transcription factors TEAD1?????_?4 to regulate genes involved in cell proliferation and cell death.): When dephosphorylated, yap/taz enter nuclei and induce gene transcription by interacting with transcription factors tead1?_?_?4.
- YAP1 (Transcriptional coactivator YAP1) up-regulates TEAD1 by binding.
  Evidence (PMID 23431053; Homo sapiens; Crystallographic data revealed that the N-terminal TEAD-binding domain of YAP wraps around a globular structure formed by the C-terminal domains of TEAD1, 2 and 4): When dephosphorylated, yap/taz enter nuclei and induce gene transcription by interacting with transcription factors tead14.
- hsa-miR-30a-3p (microRNA) destabilizes TEAD1 by post transcriptional regulation.
  Evidence (PMID 38681790; Homo sapiens, HEK-293T cell): Bioinformatics prediction identified 37 potential miR-30a-3p target genes, including transcriptional enhanced associate domain 1 (TEAD1). After transfection of HK-2 cells with miR-30a-3p mimics and miR-30a-3p inhibitor, TEAD1 transcript was significantly up- and down-regulated, respectively (both P <0.05).